mitochondrial processing peptidase (EC 3.4.24.64): catalytic mechanism

Mitochondrial processing peptidase is a metalloendopeptidase that cleaves N-terminal signal sequences of proteins produced from nuclear information, transported from the cytosol to mitochondria. Cleavage of the signal sequence occurs at a single specific site. The enzyme shows functional and structural convergent evolution of this protease family with that of thermolysin, which has a very similar active site.
Reference protein: Mitochondrial-processing peptidase subunit alpha, MAS2 (P11914) of Saccharomyces cerevisiae (strain ATCC 204508 / S288c) (Baker's yeast); Mitochondrial-processing peptidase subunit beta, MAS1 (P10507) of Saccharomyces cerevisiae (strain ATCC 204508 / S288c) (Baker's yeast)
Reaction: peptide zwitterion (CHEBI:60466) + water (CHEBI:15377) => 2 alpha-amino acid zwitterion (CHEBI:78608)

Catalytic residues:
- His70 (His70 in PDB 1hr6 chain B, CATH 3.30.830.10): metal ligand
- His74 (His74 in PDB 1hr6 chain B, CATH 3.30.830.10): hydrogen bond donor, metal ligand
- Glu150 (Glu150 in PDB 1hr6 chain B, CATH 3.30.830.10): metal ligand
- Glu143 (Glu143 in PDB 1hr6 chain B, CATH 3.30.830.10): electrostatic stabiliser, hydrogen bond acceptor
- Glu73 (Glu73 in PDB 1hr6 chain B, CATH 3.30.830.10): proton acceptor, proton donor

Mechanism proposal 1 (rating 3 of 3): The mechanism of mitochondrial processing peptidase occurs in a thermolysin-like general-base-type mechanism. The zinc ion co-ordinates water which is displaced in substrate coordination towards Glu beta-73 which acts via general base catalysis to activate the water oxygen for nucleophilic attack on the carbonyl carbon of the scissile bond. The zinc ion also has a role in activating the water molecule by coordinating the oxygen. The pentacoordinate intermediate is formed and the proton accepted by Glu beta-73 in activating water is then transferred to the leaving nitrogen to facilitate collapse of the intermediate. A second proton transfer then occurs to shuttle a proton from the hydrated peptide to the leaving nitrogen.
Step 1. Glu73B deprotonates water, which attacks the carbon of the carbonyl group in a nucleophilic addition. This results in coordination of the oxyanion to Zinc.
Step 2. The oxyanion initiates an elimination which results in the cleavage of the peptide bond. The N-terminal product then accepts a proton from Glu73B.
Step 3. The N-terminal product deprotonates the C-terminal product to form kinetically favourable products.
Chemical components: bimolecular nucleophilic addition, native state of cofactor regenerated, native state of enzyme regenerated, overall product formed, rate-determining step, coordination, unimolecular elimination by the conjugate base, intermediate collapse, decoordination from a metal ion, cofactor used, coordination to a metal ion, heterolysis, overall reactant used, intermediate formation, proton transfer
References: doi:10.1021/ar00153a003; (PMID:6525336); (PMID:1570301); (PMID:7490252); (PMID:11470436); (PMID:10595562); (PMID:21988451)
